M-CSF

Organism: Homo sapiens
Source: NetPath / Institute of Bioinformatics

Steps (the source gives no order):

(1) Binding
Participants: GRB2, PIK3R1
Compartment: cytoplasm
References, PMID: 7737969

(2) Binding
Participants: INPPL1, CSF1R
Compartment: cytoplasm
References, PMID: 15557176

(3) Binding
Participants: CASP8, FADD:RIPK1
Compartment: cytoplasm
Where:
  FADD:RIPK1 = complex of FADD, RIPK1
References, PMID: 19721010

(4) Binding
Participants: LYN, INPP5D
Compartment: cytoplasm
References, PMID: 12882960

(5) Binding
Participants: THOC5, CSF1R
Compartment: cytoplasm
References, PMID: 10597251

(6) Binding
Participants: CSF1
Compartment: extracellular region
References, PMID: 1733926, 15519852

(7) Binding
Participants: CSF1R, PTPN2
Compartment: cytoplasm
References, PMID: 16705167

(8) Binding
Participants: PTK2B, PLCG2
Compartment: cytoplasm
References, PMID: 11266452

(9) Binding
Participants: CSF1R, RASA1
Compartment: cytoplasm
References, PMID: 2172781

(10) Binding
Participants: SOS1, CSF1R
Compartment: cytoplasm
References, PMID: 7520523

(11) Binding
Participants: GRB2, SHC1
Compartment: cytoplasm
References, PMID: 7520523

(12) Binding
Participants: PIK3R1, CBL
Compartment: cytoplasm
References, PMID: 8947469

(13) Transport
Equation: CBL [cytoplasm] -> CBL [plasma membrane]
References, PMID: 8550554

(14) Binding
Participants: CSF1R
Compartment: plasma membrane
References, PMID: 1825054

(15) Binding
Participants: PTK2B, PLCG1
Compartment: cytoplasm
References, PMID: 11266452

(16) Binding
Participants: ITGB3, PLCG2
Compartment: cytoplasm
References, PMID: 11266452

(17) Transport
Equation: CSF1R [plasma membrane] -> CSF1R [cytoplasm]
References, PMID: 10393178, 1825054

(18) Binding
Participants: CBL:SHC1:GRB2, CSF1R
Compartment: plasma membrane
Where:
  CBL:SHC1:GRB2 = complex of CBL, SHC1, GRB2
References, PMID: 8550554

(19) Binding
Participants: CSF1R, CBL
Compartment: plasma membrane
References, PMID: 10393178

(20) Binding
Participants: RAF1, PRKCE
Compartment: cytoplasm
References, PMID: 16709817

(21) Binding
Participants: PTK2B, CSF1R
Compartment: cytoplasm
References, PMID: 9573036

(22) Binding
Participants: PIK3R1, CSF1R
Compartment: cytoplasm
References, PMID: 2172781, 7737969

(23) Binding
Participants: CSF1R, ITGAV:ITGB3
Compartment: plasma membrane
Where:
  ITGAV:ITGB3 = complex of ITGAV, ITGB3
References, PMID: 16600665

(24) Binding
Participants: SHC1, INPP5D
Compartment: cytoplasm
References, PMID: 8654924

(25) Binding
Participants: GAB3, CSF1R
Compartment: cytoplasm
References, PMID: 11997510

(26) Binding
Participants: PTK2B, PIK3R1
Compartment: cytoplasm
References, PMID: 9573036

(27) Transport
Equation: PRKCD [cytoplasm] -> PRKCD [plasma membrane]
References, PMID: 12554805

(28) Binding
Participants: PTPN6, LILRB3
Compartment: plasma membrane
References, PMID: 9824165

(29) Binding
Participants: GRB2, PTPN6
Compartment: cytoplasm
References, PMID: 8668185

(30) Binding
Participants: GRB2, PTK2
Compartment: cytoplasm
References, PMID: 7597091

(31) Binding
Participants: SOS1, SHC1
Compartment: cytoplasm
References, PMID: 7520523

(32) Binding
Participants: PTPN11, GAB3
Compartment: cytoplasm
References, PMID: 11739737

(33) Binding
Participants: CSF1R, CBL:PIK3R1:SHC1:GRB2
Compartment: plasma membrane
Where:
  CBL:PIK3R1:SHC1:GRB2 = complex of CBL, PIK3R1, SHC1, GRB2
References, PMID: 10025673

(34) Transport
Equation: INPPL1 [cytoplasm] -> INPPL1 [plasma membrane]
References, PMID: 15557176

(35) Binding
Participants: PIK3R1, ITGB3
Compartment: cytoplasm
References, PMID: 11266452

(36) Binding
Participants: CSF1R, SOS1:PIK3R1:SHC1:GRB2
Compartment: plasma membrane
Where:
  SOS1:PIK3R1:SHC1:GRB2 = complex of SOS1, PIK3R1, SHC1, GRB2
References, PMID: 10025673

(37) Binding
Participants: PTK2B, ITGB3
Compartment: cytoplasm
References, PMID: 11266452

(38) Binding
Participants: GRB2, CSF1R
Compartment: cytoplasm
References, PMID: 7520523, 16705167

(39) Binding
Participants: CSF1R, KHDRBS1
Compartment: cytoplasm
References, PMID: 2172781

(40) Binding
Participants: GAB3, GRAP2
Compartment: cytoplasm
References, PMID: 11997510

(41) Binding
Participants: STAT3:STAT5A, STAT1
Compartment: cytoplasm
Where:
  STAT3:STAT5A = complex of STAT3, STAT5A
References, PMID: 8702476

(42) Binding
Participants: CSF1R, SHC1
Compartment: cytoplasm
References, PMID: 7520523

(43) Binding
Participants: GRB2, DNM1
Compartment: cytoplasm
References, PMID: 7597091

(44) Binding
Participants: CSF1R, CSF1
Compartment: plasma membrane
References, PMID: 8355686

(45) Binding
Participants: GAB3, PIK3R1
Compartment: cytoplasm
References, PMID: 11739737

(46) Phosphorylation
Equation: STAT5A -> STAT5A {phosphorylated}

(47) Phosphorylation
Equation: CSF1R -> CSF1R {O4'-phospho-tyrosine at 723}
Compartment: plasma membrane

(48) Phosphorylation
Equation: PTK2B -> PTK2B {phosphorylated}

(49) Phosphorylation
Equation: JAK1 -> JAK1 {phosphorylated}

(50) Phosphorylation
Equation: PLCG2 -> PLCG2 {phosphorylated}

(51) Phosphorylation
Equation: ETS2 -> ETS2 {O-phospho-threonine at 72}
Compartment: cytoplasm

(52) Phosphorylation
Equation: PRKCD -> PRKCD {phosphorylated}
Compartment: cytoplasm

(53) Phosphorylation
Equation: CSF1R -> CSF1R {O4'-phospho-tyrosine at 723}
Compartment: plasma membrane
Enzyme or catalyst: CSF1R
References, PMID: 16164417

(54) Phosphorylation
Equation: PPP2CA -> PPP2CA {phosphorylated}

(55) Phosphorylation
Equation: MYO18A -> MYO18A {phosphorylated}

(56) Phosphorylation
Equation: PLCG1 -> PLCG1 {phosphorylated}

(57) Phosphorylation
Equation: MITF -> MITF {O-phospho-serine at 180}
Compartment: Nucleus

(58) Phosphorylation
Equation: INPP5D -> INPP5D {phosphorylated}

(59) Phosphorylation
Equation: TFE3 -> TFE3 {O-phospho-serine at 244}
Compartment: Nucleus

(60) Phosphorylation
Equation: STAT5B -> STAT5B {phosphorylated}

(61) Phosphorylation
Equation: EIF4EBP1 -> EIF4EBP1 {O-phospho-serine at 65}

(62) Phosphorylation
Equation: RPS6 -> RPS6 {O-phospho-serine at 235, O-phospho-serine at 236}

(63) Phosphorylation
Equation: PSTPIP2 -> PSTPIP2 {phosphorylated}
Compartment: cytoplasm

(64) Phosphorylation
Equation: VIM -> VIM {phosphorylated}

(65) Phosphorylation
Equation: PXN -> PXN {O4'-phospho-tyrosine at 118}

(66) Phosphorylation
Equation: DNM1 -> DNM1 {phosphorylated}
Compartment: cytoplasm

(67) Phosphorylation
Equation: MAP2K2 -> MAP2K2 {phosphorylated}
Compartment: cytoplasm

(68) Phosphorylation
Equation: SLA2 -> SLA2 {phosphorylated}
Compartment: cytoplasm

(69) Phosphorylation
Equation: RPS6KB1 -> RPS6KB1 {phosphorylated}
Compartment: cytoplasm

(70) Phosphorylation
Equation: PTPN11 -> PTPN11 {phosphorylated}
Compartment: cytoplasm

(71) Phosphorylation
Equation: GRB2 -> GRB2 {phosphorylated}
Compartment: cytoplasm

(72) Phosphorylation
Equation: SHC1 -> SHC1 {phosphorylated}

(73) Phosphorylation
Equation: THOC5 -> THOC5 {phosphorylated}

(74) Phosphorylation
Equation: CBL -> CBL {phosphorylated}

(75) Phosphorylation
Equation: PRKCD -> PRKCD {phosphorylated}
Compartment: cytoplasm

(76) Phosphorylation
Equation: MAPK1 -> MAPK1 {phosphorylated}

(77) Phosphorylation
Equation: SCAP2 (SKAP2) -> SCAP2 (SKAP2) {phosphorylated}

(78) Phosphorylation
Equation: STAT3 -> STAT3 {phosphorylated}

(79) Phosphorylation
Equation: GAB2 -> GAB2 {phosphorylated}
Compartment: cytoplasm

(80) Phosphorylation
Equation: MAP2K1 -> MAP2K1 {phosphorylated}
Compartment: cytoplasm

(81) Phosphorylation
Equation: INPPL1 -> INPPL1 {phosphorylated}
Compartment: cytoplasm

(82) Phosphorylation
Equation: GAB3 -> GAB3 {phosphorylated}
Compartment: cytoplasm

(83) Phosphorylation
Equation: PTK2 -> PTK2 {O4'-phospho-tyrosine at 576, O4'-phospho-tyrosine at 397, O4'-phospho-tyrosine at 577, O4'-phospho-tyrosine at 407, O4'-phospho-tyrosine at 861, O4'-phospho-tyrosine at 925}

(84) Ubiquitination
Equation: CSF1R -> CSF1R {ubiquitinated lysine}
Compartment: plasma membrane
Enzyme or catalyst: CBL
References, PMID: 10393178, 8550554

(85) Phosphorylation
Equation: AKT1 -> AKT1 {O-phospho-threonine at 308, O-phospho-serine at 473}
Compartment: cytoplasm

(86) Phosphorylation
Equation: RAF1 -> RAF1 {phosphorylated}
Compartment: cytoplasm

(87) Phosphorylation
Equation: PTPN6 -> PTPN6 {phosphorylated}
Compartment: cytoplasm

(88) Phosphorylation
Equation: PAK2 -> PAK2 {O-phospho-serine at 197, O-phospho-serine at 192}
Compartment: cytoplasm

(89) Phosphorylation
Equation: MAPK3 -> MAPK3 {phosphorylated}

(90) Phosphorylation
Equation: SRC -> SRC {O4'-phospho-tyrosine at 416}

(91) Phosphorylation
Equation: BCAR1 -> BCAR1 {phosphorylated}

(92) Phosphorylation
Equation: RPS6KB2 -> RPS6KB2 {phosphorylated}
Compartment: cytoplasm

(93) Phosphorylation
Equation: TYK2 -> TYK2 {phosphorylated}

Genes (59): AKT1, BCAR1, CASP8, CBL, CSF1, CSF1R, DNM1, EIF4EBP1, ETS2, FADD, GAB2, GRAP2, GRB2, INPP5D, INPPL1, ITGAV, ITGB3, JAK1, KHDRBS1, LILRB3, LYN, MAP2K1, MAP2K2, MAPK1, MAPK3, MITF, MYO18A, PAK2, PIK3R1, PLCG1, PLCG2, PRKCD, PRKCE, PSTPIP2, PTK2, PTK2B, PTPN11, PTPN2, PTPN6, PXN, RAF1, RASA1, RIPK1, RPS6, RPS6KB1, RPS6KB2, SHC1, SKAP2, SLA2, SOS1, SRC, STAT1, STAT3, STAT5A, STAT5B, TFE3, THOC5, TYK2, VIM
Mus musculus genes: GAB3, PPP2CA